# chemokine (C motif) ligand 2 (XCL2)
Organism: Homo sapiens

Receptors in cell-cell communication lists:
1. XCR 1/2: listed by Kirouac 2010